Valine, Leucine, and Isoleucine Metabolism in Mycobacterium tuberculosis H37Rv
Subsystem of iNJ661, a genome-scale metabolic model of Mycobacterium tuberculosis H37Rv. It holds 14 reactions and 12 genes.

- 3-Carboxy-2-hydroxy-4-methylpentanoate <=> 2-Isopropylmaleate + H2O in the cytosol. 3-isopropylmalate dehydratase (EC 4.2.1.33), encoded by leuD [Rv2987c] and leuC [Rv2988c].
- 2-Isopropylmaleate + H2O <=> 3-Carboxy-3-hydroxy-4-methylpentanoate in the cytosol. 2-isopropylmalate hydratase (EC 4.2.1.33), encoded by leuD [Rv2987c] and leuC [Rv2988c].
- 3-Carboxy-2-hydroxy-4-methylpentanoate + NAD+ => 3-Carboxy-4-methyl-2-oxopentanoate + H+ + NADH in the cytosol. 3-isopropylmalate dehydrogenase (EC 1.1.1.85), encoded by leuB [Rv2995c].
- 3-Carboxy-4-methyl-2-oxopentanoate + H+ => 4-Methyl-2-oxopentanoate + CO2 in the cytosol. 2-Oxo-4-methyl-3-carboxypentanoate decarboxylation (EC 1.1.1.85), no gene assigned.
- 2-Oxoglutarate + L-Leucine <=> 4-Methyl-2-oxopentanoate + L-Glutamate in the cytosol. Leucine transaminase (EC 2.6.1.42, 2.6.1.6, 2.6.1.67), encoded by ilvE [Rv2210c].
- 2-Oxoglutarate + L-Valine <=> 3-Methyl-2-oxobutanoate + L-Glutamate in the cytosol. Valine transaminase (EC 2.6.1.42, 2.6.1.6), encoded by ilvE [Rv2210c].
- 3-Methyl-2-oxobutanoate + Acetyl-CoA + H2O => 3-Carboxy-3-hydroxy-4-methylpentanoate + CoA + H+ in the cytosol. 2-isopropylmalate synthase (EC 2.3.3.13), encoded by leuA [Rv3710].
- 2-Oxoglutarate + L-Isoleucine <=> (S)-3-Methyl-2-oxopentanoate + L-Glutamate in the cytosol. Isoleucine transaminase (EC 2.6.1.42), encoded by ilvE [Rv2210c].
- H+ + 2 Pyruvate => (S)-2-Acetolactate + CO2 in the cytosol. Acetolactate synthase (EC 2.2.1.6), encoded by (ilvN [Rv3002c] and ilvX [Rv3509c]) or (ilvN [Rv3002c] and ilvX [Rv3509c]) or (ilvB2 [Rv3470c] and ilvN [Rv3002c]) or (ilvN [Rv3002c] and ilvB1 [Rv3003c]) or (ilvG [Rv1820] and ilvN [Rv3002c]).
- (S)-2-Acetolactate + H+ + NADPH => (R)-2,3-Dihydroxy-3-methylbutanoate + NADP+ in the cytosol. Ketol-acid reductoisomerase (2,3-dihydroxy-3-methylbutanoate) (EC 1.1.1.86, 1.1.1.383), encoded by ilvC [Rv3001c].
- (R)-2,3-Dihydroxy-3-methylbutanoate => 3-Methyl-2-oxobutanoate + H2O in the cytosol. Dihydroxy-acid dehydratase (2,3-dihydroxy-3-methylbutanoate) (EC 4.2.1.9), encoded by ilvD [Rv0189c].
- 2-Oxobutanoate + H+ + Pyruvate => (S)-2-Aceto-2-hydroxybutanoate + CO2 in the cytosol. 2-aceto-2-hydroxybutanoate synthase (EC 2.2.1.6), no gene assigned.
- (S)-2-Aceto-2-hydroxybutanoate + H+ + NADPH => (R)-2,3-Dihydroxy-3-methylpentanoate + NADP+ in the cytosol. Ketol-acid reductoisomerase (2-Acetolactate) (EC 1.1.1.86), encoded by ilvC [Rv3001c].
- (R)-2,3-Dihydroxy-3-methylpentanoate => (S)-3-Methyl-2-oxopentanoate + H2O in the cytosol. Dihydroxy-acid dehydratase (2,3-dihydroxy-3-methylpentanoate) (EC 4.2.1.9), no gene assigned.

Genes: leuD, leuC, leuB, ilvE, ilvC, leuA, ilvD, ilvN, ilvX, ilvB2, ilvB1, ilvG